xylan degradation locus of Lactobacillus rossiae (PUL0457)
==========================================================

Experimentally studied polysaccharide utilization locus (dbCAN-PUL).
Substrate: xylan
Direction: degradation
Organism: Lactobacillus rossiae
Genome: NZ_AKZK01000039.1, 17308-27154
Loci: A33G_RS0103395-A33G_RS0103425
Evidence: high performance anion exchange chromatography, enzyme activity assay, RNA-Seq
PMID: 27142164
CAZyme families: GH43_11|CBM91
Paper: Cloning, expression and characterization of a beta-D-xylosidase from Lactobacillus rossiae DSM 15814(T). 27142164, Microb Cell Fact. 2016 May 3;15:72. doi: 10.1186/s12934-016-0473-z.

BACKGROUND: Among the oligosaccharides that may positively affect the gut microbiota, xylo-oligosaccharides (XOS) and arabinoxylan oligosaccharides (AXOS) possess promising functional properties. Ingestion of XOS has been reported to contribute to anti-oxidant, anti-bacterial, immune-modulatory and anti-diabetic activities. Because of the structural complexity and chemical heterogeneity, complete degradation of xylan-containing plant polymers requires the synergistic activity of several enzymes. Endo-xylanases and beta-D-xylosidases, collectively termed xylanases, represent the two key enzymes responsible for the sequential hydrolysis of xylan. Xylanase cocktails are used on an industrial scale for biotechnological purposes. Lactobacillus rossiae DSM 15814(T) can utilize an extensive set of carbon sources, an ability that is likely to contribute to its adaptive ability. In this study, the capacity of this strain to utilize XOS, xylan, D-xylose and L-arabinose was investigated. RESULTS: Genomic and transcriptomic analyses revealed the presence of two gene clusters, designated xyl and ara, encoding proteins predicted to be responsible for XOS uptake and hydrolysis and D-xylose utilization, and L-arabinose metabolism, respectively. The deduced amino acid sequence of one of the genes of the xyl gene cluster, LROS_1108 (designated here as xylA), shows high similarity to (predicted) beta-D-xylosidases encoded by various lactic acid bacteria, and belongs to glycosyl hydrolase family 43. Heterologously expressed XylA was shown to completely hydrolyse XOS to xylose and showed optimal activity at pH 6.0 and 40 degrees C. Furthermore, beta-D-xylosidase activity of L. rossiae DSM 15814(T) was also measured under sourdough conditions. CONCLUSIONS: This study highlights the ability of L. rossiae DSM 15814(T) to utilize XOS, which is a very useful trait when selecting starters with specific metabolic performances for sourdough fermentation or as probiotics.

Genes in order:

A33G_RS0103395, 17309-17869 (+): hypothetical protein
A33G_RS0103400, 17975-19030 (-): galactose mutarotase
A33G_RS0103405, 19124-20752 (-): CAZyme, GH43_11 + CBM91
A33G_RS0103410, 20799-22259 (-): transporter, TC 2.A.2.3.2
A33G_RS0103415, 22394-23788 (-): transporter, TC 2.A.1.1.41
A33G_RS0103420 (xylA), 24177-25517 (+): xylose isomerase
A33G_RS0103425 (xylB), 25652-27154 (+): xylulokinase